Schematic diagram representation of residual hepatocellular carcinoma anti-tumor immunity after enhancement of IRFA by STM-Mn@OMVs
PMC12827888

Possible Homo sapiens genes, matched automatically to the figure's text: GSDMD, CGAS, TAM, IRF3
